RRM2 (Homo sapiens): relations recorded in PathBank
Pathway Commons derived these pairs by rule from the database's reactions. Any PMIDs belong to those reactions, and may not test the pair.

RRM2 catalyses a step that follows the step catalysed by GYS2 [PMID 8602861, 9857012, 14729598, 15238248]; UGT2B11 [PMID 1352209, 2249376, 8301571, 12433823, 14570768, 14680362 and 1 more].